Pathway figure: Mechanisms of PEDV regulating the pyroptosis pathway
Paper: Porcine Epidemic Diarrhea-Virus-Induced Cell Death: Mechanistic Insights and Therapeutic Strategies. Miao Zhang, et al. Vet Sci. 2025 Nov;12(11). PMC12656797, F3
Automatic matches of the figure's words to Homo sapiens gene names (unchecked): IL1R1, GSDMD, ZBP1, NLRP3

Caption: The mechanisms of PEDV regulating the pyroptosis pathway. PEDV Z-RNA can be recognized by ZBP1, which triggers ROS-mediated oxidative stress and the release of mtDNA. This process activates the NF-κB signaling pathway and NLRP3 inflammasome, which induces pyroptosis. PEDV nsp5 cleaves porcine GSDMD into two inactive fragments, which inhibit pyroptosis
